[histone H3]-lysine9 N-methyltransferase
EC 2.1.1.367
Class: Transferases > Transferring one-carbon groups > Methyltransferases
Systematic name: S-adenosyl-L-methionine:[histone H3]-L-lysine9 N6-methyltransferase
Also called: PRDM3 (gene name); PRDM16 (gene name)

Reaction
- S-adenosyl-L-methionine + a [histone H3]-L-lysine9 = S-adenosyl-L-homocysteine + a [histone H3]-N6-methyl-L-lysine9

Reactions in KEGG
- Protein lysine + S-Adenosyl-L-methionine <=> Protein N6-methyl-L-lysine + S-Adenosyl-L-homocysteine (R03875)

Substrates
- S-adenosyl-L-methionine; [histone H3]-L-lysine9

Products
- S-adenosyl-L-homocysteine; [histone H3]-N6-methyl-L-lysine9

Pathways
- Lysine degradation (map00310)
- Metabolic pathways (map01100)

Comment
- This entry describes several enzymes that methylate the L-lysine-9 residue of histone H3 (H3K9) only once, generating a monomethylated form. These modifications influence the binding of chromatin-associated proteins. cf. EC 2.1.1.368, [histone H3]-lysine9 N-dimethyltransferase, EC 2.1.1.355, [histone H3]-lysine9 N-trimethyltransferase, and EC 2.1.1.366, [histone H3]-N6,N6-dimethyl-lysine9 N-methyltransferase.

Orthologs
- [histone H3]-lysine9 N-methyltransferase (ecotropic virus integration site 1 protein) (MECOM, EVI1, K04462): human MECOM
- [histone H3]-lysine9 N-methyltransferase (PRDM16, K22410): human PRDM16

History
- EC 2.1.1.367 created 2020

References
- Pinheiro I et al. Prdm3 and Prdm16 are H3K9me1 methyltransferases required for mammalian heterochromatin integrity. Cell 150:948-60 (2012) PMID:22939622
